Organism: Homo sapiens
Source: CollecTRI
Content: signed transcription factor to target gene interactions collected from curated and text-mined resources

Activated targets (11):
- CALCRL (calcitonin receptor like receptor): ExTRI, GEREDB; PMID 18097475
- CCNE1 (cyclin E1): ExTRI, TFactS, TRRUST; PMID 19210544, 21040746
- CDKN1B (cyclin dependent kinase inhibitor 1B): ExTRI, TRRUST; PMID 17069925, 22508481
- CDKN1C (cyclin dependent kinase inhibitor 1C): ExTRI, TRRUST; PMID 17069925, 19706680
- CRYBB1 (crystallin beta B1): ExTRI, GEREDB; PMID 14707122, 18385074, 19023449
- FGFR3 (fibroblast growth factor receptor 3): ExTRI, GEREDB; PMID 16291864, 18815287, 19706680
- HIF1A (hypoxia inducible factor 1 subunit alpha): ExTRI, NTNU curated; PMID 23505027
- HOXD8 (homeobox D8): GEREDB; PMID 19825936
- ITGA9 (integrin subunit alpha 9): GEREDB; PMID 17287396
- SIX3 (SIX homeobox 3): TRRUST; PMID 11554737
- SOX2 (SRY-box transcription factor 2): ExTRI, NTNU curated; PMID 16118513

Repressed targets (9):
- RGS4 (regulator of G protein signaling 4): TRRUST; PMID 22942256
- CDKN2A (cyclin dependent kinase inhibitor 2A): ExTRI, GEREDB, NTNU curated; PMID 18571787
- CYP7A1 (cytochrome P450 family 7 subfamily A member 1): ExTRI, GEREDB, IntAct, TRRUST; PMID 15205472, 16488887, 23626788
- NR1I2 (nuclear receptor subfamily 1 group I member 2): TRRUST; PMID 22023334
- RORC (RAR related orphan receptor C): ExTRI, NTNU curated; PMID 23723244
- TWIST1 (twist family bHLH transcription factor 1): ExTRI, NTNU curated, TRRUST; PMID 22982861, 23291986
- NR5A2 (nuclear receptor subfamily 5 group A member 2): TRRUST; PMID 19264593
- IFNG (interferon gamma): CytReg, ExTRI, GEREDB, SIGNOR, TRRUST; PMID 19160541, 20064070
- PCK2 (phosphoenolpyruvate carboxykinase 2, mitochondrial): GEREDB; PMID 16488887

Targets with no sign in the literature, counted as activated by default (14):
- EYA2 (EYA transcriptional coactivator and phosphatase 2): ExTRI; PMID 10603348
- PAX6 (paired box 6): ExTRI; PMID 14707122
- FLT4 (fms related receptor tyrosine kinase 4): ExTRI; PMID 18815287, 19210544, 19706680, 19901262, 21807940
- KDR (kinase insert domain receptor): ExTRI; PMID 17047989, 19210544
- NOTCH1 (notch receptor 1): ExTRI; PMID 21203589
- NRP1 (neuropilin 1): ExTRI; PMID 18815287
- EYA1 (EYA transcriptional coactivator and phosphatase 1): ExTRI; PMID 10603348
- NES (nestin): ExTRI; PMID 9876174
- GHRHR (growth hormone releasing hormone receptor): ExTRI; PMID 20558617
- AKT2 (AKT serine/threonine kinase 2): ExTRI; PMID 22982861
- SUMO1 (small ubiquitin like modifier 1): ExTRI; PMID 19706680
- SLC26A5 (solute carrier family 26 member 5): ExTRI; PMID 19264593
- PRKCB (protein kinase C beta): ExTRI; PMID 22833470
- OGG1 (8-oxoguanine DNA glycosylase): ExTRI; PMID 17828556

Transcription factor: PROX1 (prospero homeobox 1)
